MNXR176340: UDP-galactose-dependent digalactosyldiacylglycerol synthase

Reaction: UDP + H(+) + 1-20:1-2-18:3-digalactosyldiacylglycerol = UDP-alpha-D-galactose + 1-20:1-2-18:3-monogalactosyldiacylglycerol
Mass and charge balanced.
EC numbers: 2.4.1.241 (digalactosyldiacylglycerol synthase)

The same reaction in each source database:
- ModelSEED rxn22704 (UDP-galactose-dependent digalactosyldiacylglycerol synthase; DGD1; DGD2; DGDG synthase (ambiguous); RXN-1225.c.metaexp.CPD-8416_CPD-8422; UDP-galactose-dependent DGDG synthase; UDP-galactose:3-(beta-D-galactosyl)-1,2-diacyl-sn-glycerol 6-alpha-galactosyltransferase; UDP-galactose:MGDG galactosyltransferase; digalactosyldiacylglycerol synthase): UDP-galactose + 1-(11Z-eicosenoyl)-2-(9Z,12Z,15Z-octadecatrienoyl)-3-O-beta-D-galactosyl-sn-glycerol = UDP + 1-(11Z-eicosenoyl)-2-(9Z,12Z,15Z-octadecatrienoyl)-3-O-[alpha-D-galactosyl-(1->6)-O-beta-D-galactosyl]-sn-glycerol
- ModelSEED rxn37146 (UDP-galactose-dependent digalactosyldiacylglycerol synthase; DGD1; DGD2; DGDG synthase (ambiguous); RXN-1225.d.metaexp.CPD-8416_CPD-8422; UDP-galactose-dependent DGDG synthase; UDP-galactose:3-(beta-D-galactosyl)-1,2-diacyl-sn-glycerol 6-alpha-galactosyltransferase; UDP-galactose:MGDG galactosyltransferase; digalactosyldiacylglycerol synthase): UDP-galactose + 1-(11Z-eicosenoyl)-2-(9Z,12Z,15Z-octadecatrienoyl)-3-O-beta-D-galactosyl-sn-glycerol = UDP + 1-(11Z-eicosenoyl)-2-(9Z,12Z,15Z-octadecatrienoyl)-3-O-[alpha-D-galactosyl-(1->6)-O-beta-D-galactosyl]-sn-glycerol
